EC 1.13.12.17: dichloroarcyriaflavin A synthase (BRENDA)
Synonyms: CYP245A1, cytochrome P450 StaP, P450 StaP, StaP
MetaCyc pathways: rebeccamycin biosynthesis

Protein:
- Streptomyces longisporoflavus, Streptomyces albus [Wang 2008, Wang 2009, Sanchez 2004]
- staP (Q06IS2); Streptomyces longisporoflavus [Howard-Jones 2006, Howard-Jones 2007]
- staP (Q83WG3) (TP-A0274); Streptomyces sp., Streptomyces sp. TP-A0274 [Makino 2007]

Natural substrates and products:
- dichlorochromopyrrolate + 4 O2 + 4 NADH + 4 H+ -> 1,11-dichloroarcyriaflavin A + 2 CO2 + 6 H2O + 4 NAD+ (the reaction is catalyzed by enzyme StaP. StaC and RebC acting to direct the level of oxidation in the newly formed five-membered ring. Biosynthesis of the antitumor indolocarbazoles rebeccamycin and staurosporine by streptomycetes); Streptomyces longisporoflavus [Howard-Jones 2006]
- dichlorochromopyrrolate + 4 O2 + 4 NADH + 4 H+ -> dichloroarcyriaflavin A + 2 CO2 + 6 H2O + 4 NAD+; Streptomyces longisporoflavus [Howard-Jones 2007]
- dichlorochromopyrrolate + 4 O2 + 4 NADH + 4 H+ -> dichloroarcyriaflavin A + 2 CO2 + 6 H2O + 4 NAD+ (chromopyrrolic acid oxidation by cytochrome P450 StaP is a key process in the biosynthesis of antitumor drugs); Streptomyces longisporoflavus [Wang 2009]
- dichlorochromopyrrolate + 4 O2 + 4 NADH + 4 H+ -> dichloroarcyriaflavin A + 2 CO2 + 6 H2O + 4 NAD+ (staurosporine biosynthesis); Streptomyces sp., Streptomyces sp. TP-A0274 [Makino 2007]

Substrates and products:
- dichlorochromopyrrolate + 4 O2 + 4 NADH + 4 H+ -> 1,11-dichloroarcyriaflavin A + 2 CO2 + 6 H2O + 4 NAD+ (StaP, a cytochrome P450 enzyme, catalyzes an aryl-aryl bond-forming reaction to give a six-ring indolocarbazole scaffold, as well as mediating decarboxylation and oxidation of the putative dicarboxypyrrole moiety. This action requires two to four cycles of net two-electron substrate oxidation at the catalytic heme center. StaP produces three distinct products, differing in oxidation level. For the production of K252c from chromopyrrolic acid, a net four-electron oxidation is required. The generation ofarcyriaflavin A from chromopyrrolic acid requires an overall eight-electron oxidation. StaP is thus unusual in the apparent lack of oxidative control it possesses over the outcome of its catalytic turnover. Control of the overall oxidation route is provided by a second enzyme StaC, which imparts the net effect of directing the oxidation level of the pyrrole-derived ring. While StaP in isolation gives three aglycone forms, StaP and StaC turn over chromopyrrolic acid to give only a single product, K252c. Similarly, RebC (flavin-dependent hydroxylase) guides the turnover of chromopyrrolic acid toward the more highly oxidized maleimide-bearing aglycone, arcyriaflavin A); Streptomyces longisporoflavus [Howard-Jones 2006]
- dichlorochromopyrrolate + 4 O2 + 4 NADH + 4 H+ -> dichloroarcyriaflavin A + 2 CO2 + 6 H2O + 4 NAD+; Streptomyces sp., Streptomyces sp. TP-A0274 [Makino 2007]
- dichlorochromopyrrolate + 4 O2 + 4 NADH + 4 H+ -> dichloroarcyriaflavin A + 2 CO2 + 6 H2O + 4 NAD+ (StaP/RebP is simply responsible for the two-electron intramolecular aryl-aryl coupling of dichlorochromopyrrolate to give the six-ring intermediate 5,7-dicarboxy-12,13-dihydro-5H-indolo[2,3-a]pyrrolo[3,4-c]carbazole with all subsequent steps occurring nonenzymatically in solution. The study on the nonenzymatic steps following StaP-mediated aryl-aryl bond formation corroborates the proposed role of RebC (and by extension StaC) in intercepting and redirecting intermediates en route to the aglycones, K252c, 7-hydroxy-K252c, and arcyriaflavin A); Streptomyces longisporoflavus [Howard-Jones 2007]
- dichlorochromopyrrolate + 4 O2 + 4 NADH + 4 H+ -> dichloroarcyriaflavin A + 2 CO2 + 6 H2O + 4 NAD+ (electron transfer activation of chromopyrrolic acid by cytochrome P450 en route to the formation of an antitumor indolocarbazole derivative); Streptomyces longisporoflavus [Wang 2008]
- dichlorochromopyrrolate + 4 O2 + 4 NADH + 4 H+ -> dichloroarcyriaflavin A + 2 CO2 + 6 H2O + 4 NAD+ (the hydrogen-bonding machinery of the pocket deprotonates the carboxylic acid groups of chromopyrrolic acid, while the nearby His250 residue and the crystal waters, Wat644 and Wat789, assist the doubly deprotonated chromopyrrolic acid to transfer electron density to compound I. Hence, chromopyrrolic acid is activated toward proton-coupled electron transfer that sets the entire mechanism in motion. The ensuing mechanism involves a step of C-C bond formation coupled to a second electron transfer, four proton-transfer and tautomerization steps, and four steps where Wat644 and Wat789 move about and mediate these events. The water diad is the minimal requisite element that endows StaP with function); Streptomyces longisporoflavus [Wang 2009]

Cofactors:
- cytochrome P450 (StaP is a cytochrome P450 enzyme); Streptomyces longisporoflavus [Howard-Jones 2006]
- Ferredoxin (required for activity); Streptomyces longisporoflavus [Howard-Jones 2006]
- NADH (NADH is the preferred reductant for StaC- and RebC-mediated turnover of FAD required for activity); Streptomyces longisporoflavus [Howard-Jones 2006]

Activators (+):
- StaP, a cytochrome P450 enzyme, catalyzes an aryl-aryl bond-forming reaction to give a six-ring indolocarbazole scaffold, as well as mediating decarboxylation and oxidation of the putative dicarboxypyrrole moiety. This action requires two to four cycles of net two-electron substrate oxidation at the catalytic heme center. StaP produces three distinct products, differing in oxidation level. For the production of K252c from chromopyrrolic acid, a net four-electron oxidation is required. The generation ofarcyriaflavin A from chromopyrrolic acid requires an overall eight-electron oxidation. StaP is thus unusual in the apparent lack of oxidative control it possesses over the outcome of its catalytic turnover. Control of the overall oxidation route is provided by a second enzyme StaC, which imparts the net effect of directing the oxidation level of the pyrrole-derived ring. While StaP in isolation gives three aglycone forms, StaP and StaC turn over chromopyrrolic acid to give only a single product, K252c. Similarly, RebC guides the turnover of chromopyrrolic acid toward the more highly oxidized maleimide-bearing aglycone, arcyriaflavin A; Streptomyces longisporoflavus [Howard-Jones 2006]

Variants:
- H250A (the amount of the catalytic product K252c decreases to 25%); Streptomyces longisporoflavus [Wang 2009]
- H250F (the amount of the catalytic product K252c decreases to 72%); Streptomyces longisporoflavus [Wang 2009]

Subunits:
- x * 48000, SDS-PAGE; Streptomyces longisporoflavus [Howard-Jones 2006]

Molecular weight:
- 48000 Da (x * 48000, SDS-PAGE); Streptomyces longisporoflavus [Howard-Jones 2006]

Crystal structure:
- X-ray crystal structures of chromopyrrolic acid-bound and chromopyrrolic acid-free forms of enzyme component StaP. The enzyme attains a more ordered conformation upon binding of the substrate. Substantial conformational changes are observed at and around the substrate-binding pocket to optimize interactions with the enzyme. The enzymechromopyrrolic acid complex structure reveals that chromopyrrolic acid has a twisted-butterfly shape in the active site, which is perpendicular to the heme plane; Streptomyces sp. [Makino 2007]

Cloning:
- expression of StaP, StaC, and RebC in Escherichia coli; Streptomyces longisporoflavus [Howard-Jones 2006]
- the coding region for the enzyme component StaP is cloned into expression vector pET26b(+) (Novagen, San Diego, CA), with a C-terminal 6 * His tag, and overexpressed in Escherichia coli strain BL21; Streptomyces sp. [Makino 2007]

Names used:
- CYP245A1; Streptomyces longisporoflavus, Streptomyces sp. [Wang 2008, Makino 2007]
- cytochrome P450 StaP; Streptomyces longisporoflavus, Streptomyces sp. [Wang 2009, Makino 2007]
- P450 StaP; Streptomyces longisporoflavus [Wang 2008]
- StaP; Streptomyces longisporoflavus, Streptomyces sp. [Howard-Jones 2006, Howard-Jones 2007, Makino 2007]

References:
[Howard-Jones 2006] Howard-Jones, A.R.; Walsh, C.T. Staurosporine and rebeccamycin aglycones are assembled by the oxidative action of StaP, StaC, and RebC on chromopyrrolic acid (2006), J. Am. Chem. Soc., 128, 12289-12298.
[Howard-Jones 2007] Howard-Jones, A.R.; Walsh, C.T. Nonenzymatic oxidative steps accompanying action of the cytochrome P450 enzymes StaP and RebP in the biosynthesis of staurosporine and rebeccamycin (2007), J. Am. Chem. Soc., 129, 11016-11007.
[Wang 2008] Wang, Y.; Hirao, H.; Chen, H.; Onaka, H.; Nagano, S.; Shaik, S. Electron transfer activation of chromopyrrolic acid by cytochrome P450 en route to the formation of an antitumor indolocarbazole derivative: theory supports experiment (2008), J. Am. Chem. Soc., 130, 7170-7171.
[Wang 2009] Wang, Y.; Chen, H.; Makino, M.; Shiro, Y.; Nagano, S.; Asamizu, S.; Onaka, H.; Shaik, S. Theoretical and experimental studies of the conversion of chromopyrrolic acid to an antitumor derivative by cytochrome P450 StaP: the catalytic role of water molecules (2009), J. Am. Chem. Soc., 131, 6748-6762.
[Sanchez 2004] Sanchez, C.; Zhu, L.; Brana, A.F.; Salas, A.P. Rohr, J.; Mendez, C.; Salas, J.A.: Combinatorial biosynthesis of antitumor indolocarbazole compounds (2004), Proc. Natl. Acad. Sci. USA, 102, 461-466.
[Makino 2007] Makino, M.; Sugimoto, H.; Shiro, Y.; Asamizu, S.; Onaka, H.; Nagano, S. Crystal structures and catalytic mechanism of cytochrome P450 StaP that produces the indolocarbazole skeleton (2007), Proc. Natl. Acad. Sci. USA, 104, 11591-11596.